Organism: Mus musculus
Source: miRTarBase
Content: experimentally tested microRNA to target interactions; genes are those of the organism named

Weak evidence from HITS-CLIP聽, PMID 24038734 (2):
- Hmox1 (heme oxygenase 1)
- Timp3 (tissue inhibitor of metalloproteinase 3)

microRNA: hsa-miR-1205
